Causal activity model. Organism: Saccharomyces cerevisiae S288C.

1. histone reader activity, enabled by YAF9 [PMID 40768570]
   input: HHT1 [PMID 40768570]; HHT2 [PMID 40768570]
   part of: chromatin remodeling [PMID 40768570]

Gene products: HHT1, HHT2, YAF9

Model: enabled by YAF9 Scer